Automatic matches of the figure's words to Homo sapiens gene names (unchecked): CDC37, KEAP1, HSF1

Caption: Celastrol: mechanisms of heat shock response and antioxidant response leading to up‐regulation of cytoprotective heat shock proteins (HSPs). Activation of the rapid and transient cellular defence mechanism: Celastrol hinders KEAP1, the repressor of the transcription factor nuclear factor erythroid 2‐related factor 2 (NRF2), thereby allowing translocation of NRF2 to the nucleus and binding to antioxidant response element (ARE), which activates transcription of protective enzymes including haem oxygenase 1 (HSP32). Activation of the cellular pathway ensuring extended protection and survival: Celastrol antagonizes the essential co‐chaperone of HSP90 and CDC37, which results in dissociation of the heat shock transcription factor 1 (HSF1) from its chaperone repressor HSP90. This leads to HSF1 phosphorylation, trimerization, nuclear translocation and binding to heat shock element (HSE), thereby inducing transcription of cytoprotective HSPs. Induction/amplification of protective signalling: Celastrol stimulates ROS production, which modulates activity of chaperones and repressors including HSP90 and KEAP1, leading to reactive protective signalling
Paper: Heat shock protein 90 inhibition and multi‐target approach to maximize cardioprotection in ischaemic injury. Shant Der Sarkissian, et al. Br J Pharmacol. 2020 Aug;177(15):3378-3388. PMC7348083, F2
Pathway figure: Heat shock protein 90 inhibition and multi‐target approach to maximize cardioprotection in ischaemic injury
